PIKFYVE (phosphoinositide kinase, FYVE finger containing)
Signalling relations curated in SPIKE. Organism: Homo sapiens.

- Upstream: MYC inhibits (-) PIKFYVE by transcription regulation. MYC putative target genes [Zeller 2006, PMID 17093053]